# Laminin-111 complex
Organism: Homo sapiens
Complex Portal accession: CPX-1770
Also called: LM-111; Laminin-1 complex; EHS laminin
Assembly: Heterotrimer.

Major component of basment membranes which binds to cells via a high affinity, cell-surface receptor. Role in the attachment, migration and organization of cells into tissues during embryonic development by interacting with other extracellular matrix components. Found in the subendothelium of vascular vessels and mediates platelet adhesion under static and shear conditions.

Properties: Complex glycoprotein, consisting of three different polypeptide chains (alpha, beta, gamma), which are bound to each other by disulfide bonds into a cross-shaped molecule comprising one long and three short arms with globules at each end.

Gene Ontology: laminin-1 complex (GO:0005606); extracellular matrix structural constituent (GO:0005201); regulation of cell migration (GO:0030334); regulation of embryonic development (GO:0045995); regulation of cell adhesion (GO:0030155)

Components:
1. LAMB1 (Laminin subunit beta-1, UniProt P07942), 1 copy
2. LAMC1 (Laminin subunit gamma-1, UniProt P11047), 1 copy
3. LAMA1 (Laminin subunit alpha-1, UniProt P25391), 1 copy

Reactome: R-HSA-215989
hu.MAP: huMAP3_01175.1
Evidence: biological system reconstruction evidence based on inference from background scientific knowledge used in manual assertion (ECO:0005547)
References: PMID 17453709